GIGYF1 (GRB10 interacting GYF protein 1)
Signalling relations curated in SPIKE. Organism: Homo sapiens.

Interacts with: ATN1 (IP) [PMID 16713569]; IGF1R (IP) [PMID 16713569]; KYAT1 (IP) [PMID 16713569]; SUFU (IP) [PMID 16713569]; GRB10 (IP) [PMID 16713569]; GSC (IP) [PMID 16713569]